Published model iMA945: Alternate Carbon Metabolism
Organism: an organism that the file does not name
130 reactions.
The model file names no subsystems; reactions are grouped by the subsystem or pathway that their identifiers have in BiGG, VMH, KEGG or MetaCyc, so a group may be only a fragment of its pathway.

reaction | equation | compartment | EC | gene rule | PMID
2-dehydro-D-gluconate reductase (NADH) | 2dhglcn + h + nadh => glcn + nad | cytoplasm | - | - | -
5-dehydro-D-gluconate reductase | 5dglcn + h + nadph <=> glcn + nadp | cytoplasm | 1.1.1, 1.1.1.69 | - | -
gluconokinase | atp + glcn => 6pgc + adp + h | cytoplasm | 2.7.1.12 | - | -
2-dehydro-D-gluconate reductase (NADPH) | 2dhglcn + h + nadph => glcn + nadp | cytoplasm | 1.1.1.215 | - | -
arabinose-5-phosphate isomerase | ru5p-D <=> ara5p | cytoplasm | 5.3.1.13 | - | -
alpha-amylase | 14glucan => malthx | cytoplasm | - | - | -
Amylomaltase (maltohexaose) | malt + malthx => glc-D + malthp | cytoplasm | 2.4.1.25 | - | -
D-glucose O-acetyltransferase | accoa + glc-D <=> acglc-D + coa | cytoplasm | 2.3.1.79 | - | -
xylose isomerase | glc-D <=> fru | cytoplasm | 5.3.1.5 | - | -
hexokinase (D-fructose:ATP) | atp + fru => adp + f6p + h | cytoplasm | 2.7.1.1, 2.7.1.4 | - | -
D-fructose 6-phosphate phosphatase | f6p + h2o => fru + pi | cytoplasm | - | - | -
mannitol-1-phosphate 5-dehydrogenase | mnl1p + nad <=> f6p + h + nadh | cytoplasm | 1.1.1.17 | - | -
mannose-6-phosphate isomerase | man6p <=> f6p | cytoplasm | 5.3.1.8 | - | -
sorbitol-6-phosphate dehydrogenase | nad + sbt6p <=> f6p + h + nadh | cytoplasm | 1.1.1.140 | - | -
Maltodextrin glucosidase (maltoheptaose) | h2o + malthp => glc-D + malthx | cytoplasm | 3.2.1.20 | - | -
Maltodextrin glucosidase (maltohexaose) | h2o + malthx => glc-D + maltpt | cytoplasm | 3.2.1.20 | - | -
Amylomaltase (maltopentaose) | malt + maltpt => glc-D + malthx | cytoplasm | 2.4.1.25 | - | -
Maltodextrin phosphorylase (maltohexaose) | malthx + pi <=> g1p + maltpt | cytoplasm | 2.4.1.1 | - | -
Maltodextrin phosphorylase (maltopentaose) | maltpt + pi <=> g1p + maltttr | cytoplasm | 2.4.1.1 | - | -
Maltodextrin phosphorylase (maltoheptaose) | malthp + pi <=> g1p + malthx | cytoplasm | 2.4.1.1 | - | -
phosphoglucomutase | g1p <=> g6p | cytoplasm | 5.4.2.2, 5.4.2.5, 5.4.2.8 | - | -
UDPglucose--hexose-1-phosphate uridylyltransferase | gal1p + udpg <=> g1p + udpgal | cytoplasm | 2.7.7.12 | - | -
UDPglucose 4-epimerase | udpg <=> udpgal | cytoplasm | 5.1.3.2 | - | -
Amylomaltase (maltotetraose) | malt + maltttr => glc-D + maltpt | cytoplasm | 2.4.1.25 | - | -
Maltodextrin glucosidase (maltopentaose) | h2o + maltpt => glc-D + maltttr | cytoplasm | 3.2.1.20, 3.2.1.74 | - | -
Maltodextrin glucosidase (maltotetraose) | h2o + maltttr => glc-D + malttr | cytoplasm | - | - | -
Amylomaltase (maltotriose) | malt + malttr => glc-D + maltttr | cytoplasm | 2.4.1.25 | - | -
Maltodextrin glucosidase (maltotriose) | h2o + malttr => glc-D + malt | cytoplasm | 3.2.1.20 | - | -
maltose O-acetyltransferase | accoa + malt <=> acmalt + coa | cytoplasm | 2.3.1.79 | - | -
alpha-amylase (periplasm) | 14glucan => malthx | periplasm | - | - | -
Arbutin 6-phosphate glucohydrolase | arbt6p + h2o => g6p + hqn | cytoplasm | 3.2.1.86 | - | -
acetyl-CoA:acetoacetyl-CoA transferase | acac + accoa => aacoa + ac | cytoplasm | 2.8.3.8, 2.8.3.9 | - | -
N-acetyl-D-galactosamine 1-phosphatase (periplasm) | acgal1p + h2o => acgal + pi | periplasm | 3.1.3.10 | - | -
N-acetyl-D-glucosamine 1-phosphatase (periplasm) | acgam1p + h2o => acgam + pi | periplasm | 3.1.3.10 | - | -
N-acetylmuramate 6-phosphate hydrolase | acmum6p + h2o => acgam6p + lac-D | cytoplasm | 4.2.1.126 | - | -
N-acetylglucosamine-6-phosphate deacetylase | acgam6p + h2o => ac + gam6p | cytoplasm | 3.5.1.25 | - | -
glucosamine-6-phosphate deaminase | gam6p + h2o => f6p + nh4 | cytoplasm | 3.5.99.6 | - | -
N-acetylmannosamine 6-phosphate epimerase | acmanap <=> acgam6p | cytoplasm | 5.1.3.9 | - | -
N-Acetylneuraminate lyase | acnam => acmana + pyr | cytoplasm | 4.1.3.3 | - | -
N-acetyl-D-mannosamine kinase | acmana + atp => acmanap + adp + h | cytoplasm | 2.7.1.60 | - | -
2-dehydro-3-deoxy-6-phosphogalactonate aldolase | 2dh3dgal6p <=> g3p + pyr | cytoplasm | 4.1.2.21, 4.1.2.55 | - | -
Tagatose-bisphosphate aldolase | tagdp-D <=> dhap + g3p | cytoplasm | 4.1.2.40 | - | -
L-fuculose 1-phosphate aldolase | fc1p <=> dhap + lald-L | cytoplasm | 4.1.2.17 | - | -
glycerol-3-phosphate dehydrogenase (NADP) | glyc3p + nadp <=> dhap + h + nadph | cytoplasm | 1.1.1.94 | - | -
Rhamnulose-1-phosphate aldolase | rml1p <=> dhap + lald-L | cytoplasm | 4.1.2.19 | - | -
lactaldehyde dehydrogenase | h2o + lald-L + nad => 2 h + lac-L + nadh | cytoplasm | 1.2.1.22 | - | -
lacaldehyde reductase (S-propane-1,2-diol forming) | h + lald-L + nadh <=> 12ppd-S + nad | cytoplasm | 1.1.1.77 | - | -
methylisocitrate lyase | micit <=> pyr + succ | cytoplasm | 4.1.3.30 | - | -
adenosine hydrolase | adn + h2o => ade + rib-D | cytoplasm | 3.2.2.1, 3.2.2.7, 3.2.2.8 | - | -
ribokinase | atp + rib-D => adp + h + r5p | cytoplasm | 2.7.1.15 | - | -
phosphopentomutase | r1p <=> r5p | cytoplasm | 5.4.2, 5.4.2.2, 5.4.2.7 | - | -
ribose 5-phosphate phosphatase | h2o + r5p => pi + rib-D | cytoplasm | - | - | -
aldehyde dehydrogenase (propanal, NADP) | h2o + nadp + ppal => 2 h + nadph + ppa | cytoplasm | - | - | -
acetate-CoA ligase (ADP-forming) | atp + coa + ppa => adp + pi + ppcoa | cytoplasm | 6.2.1.13 | - | -
2-methylcitrate synthase | h2o + oaa + ppcoa => 2mcit + coa + h | cytoplasm | 2.3.3.5 | - | -
2-methylcitrate dehydratase | 2mcit => 2mcacn + h2o | cytoplasm | 4.2.1.79 | - | -
Phosphate acetyltransferase | pi + ppcoa => coa + ppap | cytoplasm | 2.3.1.222, 2.3.1.8 | - | -
aldehyde dehydrogenase (butanal, NAD) | btal + h2o + nad => but + 2 h + nadh | cytoplasm | - | - | -
allantoate amidohydrolase | alltt + 2 h2o + 2 h => co2 + 2 nh4 + urdglyc | cytoplasm | 3.5.3.9 | - | -
ureidoglycolate dehydrogenase | nad + urdglyc => h + nadh + oxur | cytoplasm | 1.1.1.154, 1.1.1.350 | - | -
altronate hydrolase | altrn => 2ddglcn + h2o | cytoplasm | 4.2.1.7 | - | -
2-dehydro-3-deoxygluconokinase | 2ddglcn + atp => 2ddg6p + adp + h | cytoplasm | 2.7.1.178, 2.7.1.45 | - | -
L-arabinose isomerase | arab-L <=> rbl-L | cytoplasm | 5.3.1.4, 5.3.1.5 | - | -
L-ribulokinase (L-ribulose) | atp + rbl-L => adp + h + ru5p-L | cytoplasm | 2.7.1.16 | - | -
L-ribulose-phosphate 4-epimerase | ru5p-L <=> xu5p-D | cytoplasm | 5.1.3.4 | - | -
L-ascorbate 6-phosphate lactonase | ascb6p + h2o => 3dhgulnp + h | cytoplasm | 3.1.1, 3.1.1.- | - | -
Cytidine hydrolase | cytd + h2o => csn + rib-D | cytoplasm | 3.2.2.3, 3.2.2.8 | - | -
2,5-diketo-D-gluconate reductase | 25dkglcn + h + nadph => 2dhguln + nadp | cytoplasm | - | - | -
2-dehydro-L-gulonate reductase (NADH) | 2dhguln + h + nadh => idon-L + nad | cytoplasm | - | - | -
2-dehydro-L-gulonate reductase (NADPH) | 2dhguln + h + nadph => idon-L + nadp | cytoplasm | - | - | -
2,5-diketo-D-gluconate reductase (NADH) | 25dkglcn + h + nadh => 5dglcn + nad | cytoplasm | - | - | -
2,5-diketo-D-gluconate reductase (NADPH) | 25dkglcn + h + nadph => 5dglcn + nadp | cytoplasm | 1.1.1, 1.1.1.215 | - | -
L-fucose isomerase | fuc-L <=> fcl-L | cytoplasm | 5.3.1.3 | - | -
L-fuculokinase | atp + fcl-L => adp + fc1p + h | cytoplasm | 2.7.1.51 | - | -
beta-fructofuranosidase | h2o + suc6p => fru + g6p | cytoplasm | 3.2.1.26 | - | -
fructose-1-phosphate kinase | atp + f1p => adp + fdp + h | cytoplasm | 2.7.1.56 | - | -
Fructoselysine Kinase | atp + frulys => adp + frulysp + h | cytoplasm | - | - | -
glycerol 2-phosphate phosphatase (periplasmic) | glyc2p + h2o => glyc + pi | periplasm | 3.1.3.19 | - | -
D-galactose 1-phosphatase | gal1p + h2o => gal + pi | periplasm | 3.1.3.94 | - | -
galactarate dehydratase | galct-D => 5dh4dglc + h2o | cytoplasm | 4.2.1.42 | - | -
5-dehydro-4-deoxyglucarate aldolase | 5dh4dglc => 2h3oppan + pyr | cytoplasm | 4.1.2.20 | - | -
hydroxypyruvate isomerase | hpyr <=> 2h3oppan | cytoplasm | 5.3.1.22 | - | -
tartronate semialdehyde reductase | 2h3oppan + h + nadh <=> glyc-R + nad | cytoplasm | 1.1.1, 1.1.1.60 | - | -
L-galactonate oxidoreductase | galctn-L + nad => h + nadh + tagur | cytoplasm | 1.1.1. | - | -
glucuronate isomerase (D-galacturonate) | galur <=> tagur | cytoplasm | 5.3.1.12 | - | -
tagaturonate reductase | altrn + nad <=> h + nadh + tagur | cytoplasm | 1.1.1.58 | - | -
galactonate dehydratase | galctn-D => 2dh3dgal + h2o | cytoplasm | 4.2.1.140, 4.2.1.6 | - | -
2-dehydro-3-deoxygalactonokinase | 2dh3dgal + atp => 2dh3dgal6p + adp + h | cytoplasm | 2.7.1.178, 2.7.1.58 | - | -
a-galactosidase (melibiose) | h2o + melib => gal + glc-D | cytoplasm | 3.2.1.22 | - | -
galactokinase | atp + gal <=> adp + gal1p + h | cytoplasm | 2.7.1.6 | - | -
glucarate dehydratase | glcr => 5dh4dglc + h2o | cytoplasm | 4.2.1.40 | - | -
Galactitol-1-phosphate dehydrogenase | galt1p + nad <=> h + nadh + tag6p-D | cytoplasm | 1.1.1.251, 1.1.1. | - | -
Phosphofructokinase | atp + tag6p-D => adp + h + tagdp-D | cytoplasm | 2.7.1.11, 2.7.1.144, 2.7.1.56 | - | -
glucuronate isomerase (D-glucuronate) | glcur <=> fruur | cytoplasm | 5.3.1.12 | - | -
Mannonate oxidoreductase | mana + nad <=> fruur + h + nadh | cytoplasm | 1.1.1.57 | - | -
Glucuronate 1-phosphate phosphatase (periplasm) | glcur1p + h2o => glcur + pi | periplasm | - | - | -
Hydroxypyruvate reductase (NADH) | h + hpyr + nadh => glyc-R + nad | cytoplasm | 1.1.1.26, 1.1.1.29, 1.1.1.81 | - | -
Hydroxypyruvate reductase (NADPH) | h + hpyr + nadph => glyc-R + nadp | cytoplasm | 1.1.1, 1.1.1.79, 1.1.1.81 | - | -
b-galactosidase | h2o + lcts => gal + glc-D | periplasm | 3.2.1.108, 3.2.1.23 | - | -
Lyxose isomerase | lyx-L => xylu-L | cytoplasm | 5.3.1.- | - | -
L-xylulokinase | atp + xylu-L => adp + h + xu5p-L | cytoplasm | 2.7.1.53 | - | -
L-xylulose 5-phosphate 3-epimerase | xu5p-L => ru5p-L | cytoplasm | 5.-.-.-, 5.1.3.22 | - | -
methylmalonyl-CoA epimerase | mmcoa-R <=> mmcoa-S | cytoplasm | 5.1.99.1 | - | -
D-mannonate hydrolyase | mana => 2ddglcn + h2o | cytoplasm | 4.2.1.8 | - | -
2-Oxobutanoate formate lyase | 2obut + coa => for + ppcoa | cytoplasm | 2.3.1, 2.3.1.54 | - | -
Phosphoglycolate phosphatase | 2pglyc + h2o => glyclt + pi | cytoplasm | 3.1.3.18 | - | -
Glycolate oxidase | glyclt + q8 => glx + q8h2 | cytoplasm | - | - | -
Glycolate oxidase | glyclt + mqn8 => glx + mql8 | cytoplasm | - | - | -
Glycolate oxidase | 2dmmq8 + glyclt => 2dmmql8 + glx | cytoplasm | - | - | -
phosphomannomutase | man1p <=> man6p | cytoplasm | 5.4.2.8 | - | -
mannose 6-phosphate phosphatase | h2o + man6p => man + pi | cytoplasm | - | - | -
hexokinase (D-mannose:ATP) | atp + man => adp + h + man6p | cytoplasm | 2.7.1.1, 2.7.1.7 | - | -
phosphopentomutase 2 (deoxyribose) | 2dr1p <=> 2dr5p | cytoplasm | 5.4.2.7 | - | -
deoxyribose-phosphate aldolase | 2dr5p => acald + g3p | cytoplasm | 4.1.2.4 | - | -
aldehyde dehydrogenase (acetaldehyde, NADP) | acald + h2o + nadp => ac + 2 h + nadph | cytoplasm | 1.2.1.-, 1.2.1.4, 1.2.1.5 | - | -
ribose 1-phosphokinase | atp + r1p => adp + h + r15bp | cytoplasm | - | - | -
ribose 5-phosphate phosphatase | h2o + r5p => pi + rib-D | periplasm | - | - | -
L-rhamnose isomerase | rmn <=> rml | cytoplasm | 5.3.1.14 | - | -
rhamnulokinase | atp + rml => adp + h + rml1p | cytoplasm | 2.7.1.5 | - | -
L(+)-tartrate dehydratase | tartr-L => h2o + oaa | cytoplasm | 4.2.1.32 | - | -
trehalose-6-phosphate hydrolase | h2o + tre6p => g6p + glc-D | cytoplasm | 3.2.1.122, 3.2.1.93 | - | -
alpha,alpha-trehalase | h2o + tre => 2 glc-D | cytoplasm | 3.2.1.28 | - | -
alpha,alpha-trehalase (periplasm) | h2o + tre => 2 glc-D | periplasm | 3.2.1.28 | - | -
Uridine hydrolase | h2o + uri => rib-D + ura | cytoplasm | 3.2.2.3 | - | -
xylose isomerase | xyl-D <=> xylu-D | cytoplasm | 5.3.1.5 | - | -
xylulokinase | atp + xylu-D => adp + h + xu5p-D | cytoplasm | 2.7.1.17 | - | -
Dihydroxyacetone phosphotransferase | dha + pep => dhap + pyr | cytoplasm | 2.7.1.121 | - | -
glycerol-3-phosphatase | glyc3p + h2o => glyc + pi | cytoplasm | 3.1.3.2, 3.1.3.21 | - | -
Glycerol dehydrogenase | glyc + nad => dha + h + nadh | cytoplasm | 1.1.1.6 | - | -
glycerol kinase | atp + glyc => adp + glyc3p + h | cytoplasm | 2.7.1.30 | - | -